Drug: Teicoplanin (JP18/USAN/INN)
KEGG drug D02142
Also called: Tagocid (TN)

Properties
Formula: C58H42Cl2N7O18(R1)(R2)(R3)
Type: Peptide
Sequence: 0 D-Hpg  1 Tyr  2 Dpg  3 D-Hpg  4 D-Hpg  5 Tyr  6 Dpg

Efficacy
Antibacterial, Cell wall biosynthesis inhibitor

Targets
peptidoglycan (D-Ala-D-Ala)

Interactions
Drug interaction

Class
Antibacterial
DG01580  Glycopeptide antibiotic

Classification
Anatomical Therapeutic Chemical (ATC) classification > J ANTIINFECTIVES FOR SYSTEMIC USE > J01 ANTIBACTERIALS FOR SYSTEMIC USE > J01X OTHER ANTIBACTERIALS > J01XA Glycopeptide antibacterials > J01XA02 Teicoplanin
Therapeutic category of drugs in Japan > 6  Agents against pathologic organisms and parasites > 61  Antibiotics > 611  Acting mainly on gram-positive bacteria > 6119  Others
Drug groups > Antibacterial > DG01580  Glycopeptide antibiotic
Drug classes > Antibacterial > DG01580  Glycopeptide antibiotic
Antimicrobials > Antibacterials > Cell wall biosynthesis inhibitor, other > Glycopeptide
Antimicrobials abbreviations > Antibacterials > Cell wall biosynthesis inhibitor, other > Glycopeptide
Drugs listed in the Japanese Pharmacopoeia > Chemicals

Comment
R1,R2,R3: See Teicoplanin
Same as: C15820
Therapeutic category: 6119
ATC code: J01XA02
Product: D02142<JP>

Cross-references
CAS: 61036-62-2
PubChem: 7849203
ChEBI: 29687
NIKKAJI: J372.712B
